MNXR168071: reaction in the MetaNetX namespace

Reaction: 3-oxodecanoyl-[ACP] + NADPH = (3R)-hydroxydecanoyl-[ACP] + NADP(+)
Not balanced or not checked.
Compounds:
- 3-oxodecanoyl-[ACP] (MNXM1091248; rheaG:9637)
- NADPH (MNXM738702; chebi:57783), C21H26N7O17P3, charge -4, SMILES NC(=O)C1=CN([C@@H]2O[C@H](COP(=O)([O-])OP(=O)([O-])OC[C@H]3O[C@@H](N4C=NC5=C4N=CN=C5N)[C@H](OP(=O)([O-])[O-])[C@@H]3O)[C@@H](O)[C@H]2O)C=CC1
- (3R)-hydroxydecanoyl-[ACP] (MNXM1091249; rheaG:9638)
- NADP(+) (MNXM5; chebi:58349), C21H25N7O17P3, charge -3, SMILES NC(=O)C1=CC=C[N+]([C@@H]2O[C@H](COP(=O)([O-])OP(=O)([O-])OC[C@H]3O[C@@H](N4C=NC5=C4N=CN=C5N)[C@H](OP(=O)([O-])[O-])[C@@H]3O)[C@@H](O)[C@H]2O)=C1

The same reaction in each source database:
- Rhea 41856: 3-oxodecanoyl-[ACP] + NADPH + H(+) = (3R)-hydroxydecanoyl-[ACP] + NADP(+)
